Pyrilamine
Cricetinae, Comparative Toxicogenomics Database, MeSH D011738

Interactions in context:
- Pyrilamine inhibits the reaction [Histamine results in increased phosphorylation of AKT1 protein] (PMID 11959800)
- Pyrilamine inhibits the reaction [Histamine results in increased phosphorylation of RPS6KB1 protein] (PMID 11959800)
